MNXR200068: arachidonate 15-lipoxygenase

Reaction: (15S)-hydroperoxy-(5Z,8Z,11Z,13E,17Z)-eicosapentaenoate (MNXM1378777) = (5Z,8Z,11Z,14Z,17Z)-eicosapentaenoate (MNXM727959) + O2 (MNXM735438)
Mass and charge balanced.
Compounds:
- (15S)-hydroperoxy-(5Z,8Z,11Z,13E,17Z)-eicosapentaenoate (MNXM1378777; chebi:194369), C20H29O4, charge -1, SMILES CC/C=C\C[C@@H](/C=C/C=C\C/C=C\C/C=C\CCCC(=O)[O-])OO
- (5Z,8Z,11Z,14Z,17Z)-eicosapentaenoate (MNXM727959; chebi:58562), C20H29O2, charge -1, SMILES CC/C=C\C/C=C\C/C=C\C/C=C\C/C=C\CCCC(=O)[O-]
- O2 (MNXM735438; chebi:15379), O2, charge 0, SMILES O=O
EC numbers: 1.13.11.33 (arachidonate 15-lipoxygenase)

The same reaction in each source database:
- MetaCyc RXN-23473: (5Z,8Z,11Z,14Z,17Z)-icosapentaenoate + dioxygen => 15(S)-HpEPE
